# Hydroxyzine hydrochloride (JP19/USP)
KEGG drug D00672
Also called: Hydroxyzine dihydrochloride; Atarax (TN); Vistaril (TN)

[Properties]
- Formula: C21H27ClN2O2. 2HCl
- Exact mass: 446.1295
- Mol weight: 447.82

[Efficacy]
- Antianxiety, Minor tranquilizer, H1 receptor antagonist

[Diseases]
- Atopic dermatitis
- Contact dermatitis

[Targets]
- HRH1

[Pathways of the targets]
- Calcium signaling pathway (hsa04020)
- Neuroactive ligand-receptor interaction (hsa04080)

[Class]
- Anti-allergic agent
- DG01557  Histamine receptor antagonist
- DG01482  Histamine receptor H1 antagonist

[Products]
- HYDROXYZINE (Henry Schein), HYDROXYZINE HCL (Advanced Rx Pharmacy of Tennessee), HYDROXYZINE HCL (Direct_rx), HYDROXYZINE HYDROCHLORIDE (A-S Medication Solutions), HYDROXYZINE HYDROCHLORIDE (A-S Medication Solutions), HYDROXYZINE HYDROCHLORIDE (A-S Medication Solutions), HYDROXYZINE HYDROCHLORIDE (A-S Medication Solutions), HYDROXYZINE HYDROCHLORIDE (A-S Medication Solutions), HYDROXYZINE HYDROCHLORIDE (A-S Medication Solutions), HYDROXYZINE HYDROCHLORIDE (A-S Medication Solutions), HYDROXYZINE HYDROCHLORIDE (A-S Medication Solutions), HYDROXYZINE HYDROCHLORIDE (A-S Medication Solutions), HYDROXYZINE HYDROCHLORIDE (A-S Medication Solutions), HYDROXYZINE HYDROCHLORIDE (A-S Medication Solutions), HYDROXYZINE HYDROCHLORIDE (A-S Medication Solutions), HYDROXYZINE HYDROCHLORIDE (A-S Medication Solutions), HYDROXYZINE HYDROCHLORIDE (A-S Medication Solutions), HYDROXYZINE HYDROCHLORIDE (A-S Medication Solutions), HYDROXYZINE HYDROCHLORIDE (A-S Medication Solutions), HYDROXYZINE HYDROCHLORIDE (A-S Medication Solutions), HYDROXYZINE HYDROCHLORIDE (A-S Medication Solutions), HYDROXYZINE HYDROCHLORIDE (A-S Medication Solutions), HYDROXYZINE HYDROCHLORIDE (A-S Medication Solutions), HYDROXYZINE HYDROCHLORIDE (A-S Medication Solutions), HYDROXYZINE HYDROCHLORIDE (ANI Pharmaceuticals), HYDROXYZINE HYDROCHLORIDE (APOZEAL PHARMACEUTICALS), HYDROXYZINE HYDROCHLORIDE (ATLANTIC BIOLOGICALS CORP.), HYDROXYZINE HYDROCHLORIDE (Advanced Rx Pharmacy of Tennessee), HYDROXYZINE HYDROCHLORIDE (Advanced Rx of Tennessee), HYDROXYZINE HYDROCHLORIDE (Advanced Rx of Tennessee), HYDROXYZINE HYDROCHLORIDE (American Health Packaging), HYDROXYZINE HYDROCHLORIDE (American Health Packaging), HYDROXYZINE HYDROCHLORIDE (American Regent), HYDROXYZINE HYDROCHLORIDE (Amneal Pharmaceuticals LLC), HYDROXYZINE HYDROCHLORIDE (Aphena Pharma Solutions - Tennessee), HYDROXYZINE HYDROCHLORIDE (Aphena Pharma Solutions - Tennessee), HYDROXYZINE HYDROCHLORIDE (Aphena Pharma Solutions - Tennessee), HYDROXYZINE HYDROCHLORIDE (Aphena Pharma Solutions - Tennessee), HYDROXYZINE HYDROCHLORIDE (Asclemed USA), HYDROXYZINE HYDROCHLORIDE (Aurobindo Pharma Limited), HYDROXYZINE HYDROCHLORIDE (Bionpharma), HYDROXYZINE HYDROCHLORIDE (Bryant Ranch Prepack), HYDROXYZINE HYDROCHLORIDE (Bryant Ranch Prepack), HYDROXYZINE HYDROCHLORIDE (Bryant Ranch Prepack), HYDROXYZINE HYDROCHLORIDE (Bryant Ranch Prepack), HYDROXYZINE HYDROCHLORIDE (Bryant Ranch Prepack), HYDROXYZINE HYDROCHLORIDE (Bryant Ranch Prepack), HYDROXYZINE HYDROCHLORIDE (Bryant Ranch Prepack), HYDROXYZINE HYDROCHLORIDE (Bryant Ranch Prepack), HYDROXYZINE HYDROCHLORIDE (Bryant Ranch Prepack), HYDROXYZINE HYDROCHLORIDE (Bryant Ranch Prepack), HYDROXYZINE HYDROCHLORIDE (Bryant Ranch Prepack), HYDROXYZINE HYDROCHLORIDE (Bryant Ranch Prepack), HYDROXYZINE HYDROCHLORIDE (Bryant Ranch Prepack), HYDROXYZINE HYDROCHLORIDE (Bryant Ranch Prepack), HYDROXYZINE HYDROCHLORIDE (Bryant Ranch Prepack), HYDROXYZINE HYDROCHLORIDE (Bryant Ranch Prepack), HYDROXYZINE HYDROCHLORIDE (Bryant Ranch Prepack), HYDROXYZINE HYDROCHLORIDE (Bryant Ranch Prepack), HYDROXYZINE HYDROCHLORIDE (Bryant Ranch Prepack), HYDROXYZINE HYDROCHLORIDE (Bryant Ranch Prepack), HYDROXYZINE HYDROCHLORIDE (Bryant Ranch Prepack), HYDROXYZINE HYDROCHLORIDE (Bryant Ranch Prepack), HYDROXYZINE HYDROCHLORIDE (Camber Pharmaceuticals), HYDROXYZINE HYDROCHLORIDE (Cardinal Health 107), HYDROXYZINE HYDROCHLORIDE (Cardinal Health 107), HYDROXYZINE HYDROCHLORIDE (Chartwell Governmental & Specialty RX), HYDROXYZINE HYDROCHLORIDE (Chartwell RX), HYDROXYZINE HYDROCHLORIDE (Chartwell RX), HYDROXYZINE HYDROCHLORIDE (Chartwell RX), HYDROXYZINE HYDROCHLORIDE (Chartwell RX), HYDROXYZINE HYDROCHLORIDE (Coupler LLC), HYDROXYZINE HYDROCHLORIDE (Coupler LLC), HYDROXYZINE HYDROCHLORIDE (Direct Rx), HYDROXYZINE HYDROCHLORIDE (Epic Pharma), HYDROXYZINE HYDROCHLORIDE (Golden State Medical Supply), HYDROXYZINE HYDROCHLORIDE (HF Acquisition Co LLC), HYDROXYZINE HYDROCHLORIDE (Henry Schein), HYDROXYZINE HYDROCHLORIDE (Heritage Pharmaceuticals Inc. d/b/a Avet Pharmaceuticals), HYDROXYZINE HYDROCHLORIDE (KVK-Tech), HYDROXYZINE HYDROCHLORIDE (Kesin Pharma), HYDROXYZINE HYDROCHLORIDE (Lannett Company), HYDROXYZINE HYDROCHLORIDE (Major Pharmaceuticals), HYDROXYZINE HYDROCHLORIDE (Major Pharmaceuticals), HYDROXYZINE HYDROCHLORIDE (Marlex Pharmaceuticals), HYDROXYZINE HYDROCHLORIDE (Medsource Pharmaceuticals), HYDROXYZINE HYDROCHLORIDE (NCS HealthCare of KY), HYDROXYZINE HYDROCHLORIDE (Northstar RxLLC), HYDROXYZINE HYDROCHLORIDE (Northwind Health Company), HYDROXYZINE HYDROCHLORIDE (Northwind Health Company), HYDROXYZINE HYDROCHLORIDE (Northwind Health Company), HYDROXYZINE HYDROCHLORIDE (Northwind Health Company), HYDROXYZINE HYDROCHLORIDE (Northwind Health Company), HYDROXYZINE HYDROCHLORIDE (NuCare Pharmaceuticals), HYDROXYZINE HYDROCHLORIDE (NuCare Pharmaceuticals), HYDROXYZINE HYDROCHLORIDE (NuCare Pharmaceuticals), HYDROXYZINE HYDROCHLORIDE (NuCare Pharmaceuticals), HYDROXYZINE HYDROCHLORIDE (NuCare Pharmaceuticals), HYDROXYZINE HYDROCHLORIDE (NuCare Pharmaceuticals), HYDROXYZINE HYDROCHLORIDE (NuCare Pharmaceuticals), HYDROXYZINE HYDROCHLORIDE (PAI Holdings), HYDROXYZINE HYDROCHLORIDE (PD-Rx Pharmaceuticals), HYDROXYZINE HYDROCHLORIDE (PD-Rx Pharmaceuticals), HYDROXYZINE HYDROCHLORIDE (PD-Rx Pharmaceuticals), HYDROXYZINE HYDROCHLORIDE (PD-Rx Pharmaceuticals), HYDROXYZINE HYDROCHLORIDE (PD-Rx Pharmaceuticals), HYDROXYZINE HYDROCHLORIDE (PD-Rx Pharmaceuticals), HYDROXYZINE HYDROCHLORIDE (PD-Rx Pharmaceuticals), HYDROXYZINE HYDROCHLORIDE (PD-Rx Pharmaceuticals), HYDROXYZINE HYDROCHLORIDE (PD-Rx Pharmaceuticals), HYDROXYZINE HYDROCHLORIDE (PD-Rx Pharmaceuticals), HYDROXYZINE HYDROCHLORIDE (PURACAP LABORATORIES LLC DBA BLU PHARMACEUTICALS), HYDROXYZINE HYDROCHLORIDE (Preferred Pharmaceuticals Incl), HYDROXYZINE HYDROCHLORIDE (Preferred Pharmaceuticals), HYDROXYZINE HYDROCHLORIDE (Preferred Pharmaceuticals), HYDROXYZINE HYDROCHLORIDE (Preferred Pharmaceuticals), HYDROXYZINE HYDROCHLORIDE (Proficient Rx LP), HYDROXYZINE HYDROCHLORIDE (Proficient Rx LP), HYDROXYZINE HYDROCHLORIDE (Proficient Rx LP), HYDROXYZINE HYDROCHLORIDE (Proficient Rx LP), HYDROXYZINE HYDROCHLORIDE (Proficient Rx LP), HYDROXYZINE HYDROCHLORIDE (Proficient Rx LP), HYDROXYZINE HYDROCHLORIDE (Proficient Rx LP), HYDROXYZINE HYDROCHLORIDE (Proficient Rx LP), HYDROXYZINE HYDROCHLORIDE (REMEDYREPACK), HYDROXYZINE HYDROCHLORIDE (REMEDYREPACK), HYDROXYZINE HYDROCHLORIDE (REMEDYREPACK), HYDROXYZINE HYDROCHLORIDE (REMEDYREPACK), HYDROXYZINE HYDROCHLORIDE (REMEDYREPACK), HYDROXYZINE HYDROCHLORIDE (REMEDYREPACK), HYDROXYZINE HYDROCHLORIDE (REMEDYREPACK), HYDROXYZINE HYDROCHLORIDE (REMEDYREPACK), HYDROXYZINE HYDROCHLORIDE (REMEDYREPACK), HYDROXYZINE HYDROCHLORIDE (Redpharm Drug), HYDROXYZINE HYDROCHLORIDE (Rising Pharma Holdings), HYDROXYZINE HYDROCHLORIDE (ST. MARY'S MEDICAL PARK PHARMACY), HYDROXYZINE HYDROCHLORIDE (ST. MARY'S MEDICAL PARK PHARMACY), HYDROXYZINE HYDROCHLORIDE (St Mary's Medical Park Pharmacy), HYDROXYZINE HYDROCHLORIDE (Sunrise Pharmaceutical), HYDROXYZINE HYDROCHLORIDE (Teva Pharmaceuticals USA)

[Classification]
- Anatomical Therapeutic Chemical (ATC) classification > N NERVOUS SYSTEM > N05 PSYCHOLEPTICS > N05B ANXIOLYTICS > N05BB Diphenylmethane derivatives > N05BB01 Hydroxyzine
- USP drug classification > Antiemetics > Antiemetics, Other > Hydroxyzine
- USP drug classification > Anxiolytics > Anxiolytics, Other > Hydroxyzine
- USP drug classification > Respiratory Tract/Pulmonary Agents > Antihistamines > Histamine (H1) Receptor Antagonists, Sedating > Hydroxyzine
- Therapeutic category of drugs in Japan > 1  Agents affecting nervous system and sensory organs > 11  Agents affecting central nervous system > 117  Psychotropics > 1179  Others
- Drug groups > Anti-allergic agent > DG01557  Histamine receptor antagonist > DG01482  Histamine receptor H1 antagonist > DG00912  Hydroxyzine
- Drug classes > Anti-allergic agent > DG01482  Histamine receptor H1 antagonist
- Target-based classification of drugs > G Protein-coupled receptors > Rhodopsin family > Histamine > HRH1
- Drugs listed in the Japanese Pharmacopoeia > Chemicals

[Comment]
- In vitro studies suggested a role for CYP3A4 and CYP3A5 in the metabolism of Hydroxyzine.
- Therapeutic category: 1179
- ATC code: N05BB01
- Chemical structure group: DG00912
- Product (DG00912): D00672<JP/US> D01096<JP/US>

[Cross-references]
- CAS: 2192-20-3
- PubChem: 7847738
- ChEBI: 5819
- LigandBox: D00672
- J-GLOBAL: J300.838J
